Acronycine
KEGG compound C10632
Also called: Acronine

## Properties
* Formula: C20H19NO3
* Exact mass: 321.1365
* Mol weight: 321.37

## Reactions
* 1,3-Dihydroxy-N-methylacridone <=> Acronycine (R08471)

## Pathways
* Biosynthesis of various alkaloids (map00996)
* Biosynthesis of alkaloids derived from shikimate pathway (map01063)
* Biosynthesis of secondary metabolites (map01110)

## Classification
* Phytochemical compounds > Alkaloids > Alkaloids derived from tryptophan and anthranilic acid > Acridone alkaloids
* Secondary metabolites in pathway maps [br08011.html] > Biosynthetic pathways and modules of secondary metabolites

## Comment
* Same as: D02378

## Cross-references
* CAS: 7008-42-6
* PubChem: 12815
* ChEBI: 2437
* KNApSAcK: C00002130
* J-GLOBAL: J8.881A
